ASB5 (Homo sapiens): relations recorded in Comparative Toxicogenomics Database
Gene-to-gene relations here were derived automatically, often by joining two papers through a shared chemical. They need not mean that one gene acts on the other.

ASB5 is affected by Arsenic Trioxide [PMID 20458559]; CGP 52608 [PMID 28238834]; benzo[a]pyrene [PMID 22316170, 27901495]; methylisothiazolinone [PMID 31629900]; polychlorobiphenyl [PMID 21334430]; valproic acid [PMID 23179753, 29154799].
ASB5 is in a complex with RORA.